Pathways involved in physiological and in pathological cardiac hypertrophy actuated in calcific aortic valve disease (CAVD)
CALCIFIC AORTIC VALVE DISEASE: PART 1 – MOLECULAR PATHOGENETIC ASPECTS, HEMODYNAMICS AND ADAPTIVE FEEDBACKS. Ares Pasipoularides. J Cardiovasc Transl Res. ;9(2):102-118. PMC4833551, F1

Pathways involved in physiological and in pathological cardiac hypertrophy actuated in calcific aortic valve disease (CAVD). Signal transduction pathways pave the way for cellular mechanisms controlling gene expression; a cascade of molecules leading to the activation of one or more specific transcription factors is actuated. The extracellular signals in the form of ligands/effector molecules, which bind to specific receptors to initiate the hypertrophy producing pathways, are transcribed across the sarcolemma via an assortment of second messengers. In physiological forms of cardiomyocyte/myocardial growth only direct mechanotransduction routes and the PI3K(p110α) lipid kinase - Akt serine/threonine kinase pathway are activated, downstream from receptor tyrosine kinases (RTK), leading to left ventricular (LV) remodeling involving replication of cardiomyocyte sarcomeres both in-parallel and in-series and an eccentric LV hypertrophy pattern with enhanced myocardial performance. On the other hand, in the pathological form of hypertrophy that is induced in conjunction with the LV pressure overload of CAVD (or hypertension), there ensues activation of a diverse, wider variety of signaling pathways, involving G Protein-Coupled Receptors (GPCR). GPCR mediate pathological cardiac hypertrophy through downstream mitogen-activated protein kinases (MAPKs) such as extracellular signal-regulated kinases 1 and 2 (ERK1/2), and calcineurin, a Ca2+-dependent phosphatase that controls hypertrophic gene transcription by dephosphorylating transcription factors such as nuclear factor of activated T-cells (NFAT). This ultimately leads to the identifiable expression of a maladaptive genetic program, with activation of protein translation concluding with replication of cardiomyocyte sarcomeres in-parallel and a typically concentric LV hypertrophy; these are complicated by cellular apoptosis and ECM fibrosis, by (subendocardial) ischemia with diastolic and systolic dysfunction, and by transition to heart failure with subsequent LV chamber dilatation (see particulars in text).

Text mining of the figure suggests these Homo sapiens genes: FGF2, IGF1, AKT1, MTOR
